Organism: Homo sapiens
Source: CORUM
Cell line: 293T cells
Purification: anti tag coimmunoprecipitation
Reference: PMID 12612053

Subunits (3):
- AR (androgen receptor): Androgen receptor
- EFCAB6 (EF-hand calcium binding domain 6): EF-hand calcium-binding domain-containing protein 6
- PARK7 (Parkinsonism associated deglycase): Parkinson disease protein 7

Complex: AR-EFCAB6-PARK7 complex
DJBP directly binds to both DJ-1 and AR in a testosterone-dependent manner and DJ-1 associates with AR via DJBP in a ternary complex. DJBP was found to inhibit AR transcription activity by recruiting histone-deacetylase complexes, including HDAC1 and mSin3, and DJ-1 was found to restore the repressed activity of the AR.
Synonyms: AR-DJBP-DJ1 complex
Functions: nucleus; regulation of DNA-templated transcription; cellular response to hormone stimulus; response to testosterone; regulation of androgen receptor signaling pathway
Drugs: Using luciferase reporter gene experiments in COS-1 cells, it was shown that testosterone increases transcription activity of the AR-EFCAB6-PARK7 complex (PMID: 12612053). However, EFCAB6 acts as inhibitor of the androgen receptor transactivation activity.
